Curated chemical-gene interactions, Comparative Toxicogenomics Database
Organism: organism not stated

Interactions in context:
- the compound affects the reaction [ESR1 protein binds to NCOA2 protein] (PMID 16546889)
- the compound metabolite affects the reaction [ESR1 protein binds to NCOA2 protein] (PMID 16546889)

Compound: dioxybenzone (MeSH C004839)
